aneurysmal bone cyst
Organism: Homo sapiens
Source: CancerGeneCensus, tumour types somatic

Members (5):
- CDH11, CNBP, OMD, THRAP3, USP6